Glucosinolate biosynthesis (pathway)

ModelSEED model template for Gram-positive bacteria, version 7. Each reaction is followed by the functional roles that bring it into a model.

2-(2'-Methylthio)ethylmalate <=> 3-(2'-Methylthio)ethylmalate (rxn13975; conditional)
2 NADPH + 2 O2 + 2 H+ + Homomethionine => 3 H2O + 2 NADP + CO2 + 4-Methylthiobutanaldoxime (rxn13984; conditional)
NADPH + O2 + H+ + L-Cysteine + 4-Methylthiobutanaldoxime => 2 H2O + NADP + S-(4-Methylthiobutylthiohydroximoyl)-L-cysteine (rxn14273; gapfilling)
H2O + S-(4-Methylthiobutylthiohydroximoyl)-L-cysteine <=> NH3 + Pyruvate + H+ + 4-Methylthiobutylthiohydroximate (rxn14339; gapfilling)
UDP-glucose + H+ + 4-Methylthiobutylthiohydroximate <=> UDP + 3-Methylthiopropyl-desulfoglucosinolate (rxn14074; conditional)
3-phosphoadenylylsulfate + 3-Methylthiopropyl-desulfoglucosinolate <=> Adenosine 3-5-bisphosphate + H+ + Glucoiberverin (rxn14133; gapfilling)
3-phosphoadenylylsulfate + p-Hydroxybenzyldesulphoglucosinolate <=> Adenosine 3-5-bisphosphate + H+ + Sinalbin (rxn14025; gapfilling)
3-phosphoadenylylsulfate + Desulfoglucotropeolin <=> Adenosine 3-5-bisphosphate + H+ + Glucotropeolin (rxn02300; conditional)
2 NADPH + 2 O2 + 2 H+ + Dihomomethionine => 3 H2O + 2 NADP + CO2 + 5-Methylthiopentanaldoxime (rxn13986; conditional)
H2O + S-(Phenylacetothiohydroximoyl)-L-cysteine <=> NH3 + Pyruvate + H+ + Phenylthioacetohydroximate (rxn14068; gapfilling)
UDP-glucose + H+ + Phenylthioacetohydroximate <=> UDP + Desulfoglucotropeolin (rxn02299; conditional)
H2O + Acetyl-CoA + 9-Methylthio-2-nonanoic acid => CoA + H+ + 2-(7'-Methylthio)heptylmalate (rxn14102; conditional)
2-(7'-Methylthio)heptylmalate <=> 3-(7'-Methylthio)heptylmalate (rxn14156; conditional)
2 NADPH + 2 O2 + 2 H+ + L-Homophenylalanine => 3 H2O + 2 NADP + CO2 + 3-Phenylpropionaldoxim (rxn14127; conditional)
H2O + S-(Hydroxyphenylacetothiohydroximoyl)-L-cysteine <=> NH3 + Pyruvate + p-Hydroxyphenylacetothiohydroximate (rxn14130; gapfilling)
UDP-glucose + p-Hydroxyphenylacetothiohydroximate <=> UDP + p-Hydroxybenzyldesulphoglucosinolate (rxn14194; conditional)
2 NADPH + 2 O2 + 2 H+ + Hexahomomethionine => 3 H2O + 2 NADP + CO2 + 9-Methylthiononanaldoxime (rxn14161; conditional)
2 NADPH + 2 O2 + 2 H+ + L-Valine => 3 H2O + 2 NADP + CO2 + Isobutyraldehyde oxime (rxn14165; conditional)
H2O + Acetyl-CoA + 2-Oxo-5-methylthiopentanoic acid => CoA + H+ + 2-(3'-Methylthio)propylmalate (rxn14183; conditional)
2-(3'-Methylthio)propylmalate <=> 3-(3'-Methylthio)propylmalate (rxn14248; conditional)
H2O + Acetyl-CoA + 2-Oxo-7-methylthioheptanoic acid => CoA + H+ + 2-(5'-Methylthio)pentylmalate (rxn14205; conditional)
2-(5'-Methylthio)pentylmalate <=> 3-(5'-Methylthio)pentylmalate (rxn14278; conditional)
2 NADPH + 2 O2 + 2 H+ + Pentahomomethionine => 3 H2O + 2 NADP + CO2 + 8-Methylthiooctanaldoxime (rxn14237; conditional)
2 NADPH + 2 O2 + 2 H+ + Trihomomethionine => 3 H2O + 2 NADP + CO2 + 6-Methylthiohexanaldoxime (rxn14285; conditional)
2 NADPH + 2 O2 + 2 H+ + Tetrahomomethionine => 3 H2O + 2 NADP + CO2 + 7-Methylthioheptanaldoxime (rxn14305; conditional)
H2O + Acetyl-CoA + 2-Oxo-6-methylthiohexanoic acid => CoA + H+ + 2-(4'-Methylthio)butylmalate (rxn14308; conditional)
2-(4'-Methylthio)butylmalate <=> 3-(4'-Methylthio)butylmalate (rxn14059; conditional)
H2O + Acetyl-CoA + 8-Methylthio-2-octanoic acid => CoA + H+ + 2-(6'-Methylthio)hexylmalate (rxn14347; conditional)
2-(6'-Methylthio)hexylmalate <=> 3-(6'-Methylthio)hexylmalate (rxn13995; conditional)
2 NADPH + 2 O2 + 2 H+ + L-Leucine => 3 H2O + 2 NADP + CO2 + 3-Methylbutyraldehyde oxime (rxn14376; conditional)
3-phosphoadenylylsulfate + 4-Methylthiobutyl-desulfoglucosinolate <=> Adenosine 3-5-bisphosphate + H+ + Glucoerucin (rxn14362; gapfilling)